ASIC4 (Homo sapiens): relations recorded in Comparative Toxicogenomics Database
Pathway Commons computed the links between genes from records about chemicals. Many just mean that two genes share a chemical or a treatment in the cited papers.

ASIC4 has its expression controlled by PPARA [PMID 19710929].
ASIC4 is affected by Licochalcone B [PMID 33647349]; all-trans-retinoic acid [PMID 23724009]; aristolochic acid A [PMID 33212167]; atrazine [PMID 22378314]; benzo[a]pyrene [PMID 27901495]; cisplatin [PMID 27392435]; hydralazine [PMID 17183730]; pirinixic acid [PMID 19710929]; toluene [PMID 26717081]; triclosan [PMID 30510588]; valproic acid [PMID 17183730, 29154799].